DOCK3
Organism: Homo sapiens
Identifier: Q8IZD9
Protein name: Dedicator of cytokinesis protein 3

Regulation collected from pathway and interaction resources:
AR (Androgen receptor) regulates transcription of DOCK3 [HTRIdb; PMID 20610535]
hsa-miR-486 targets the mRNA of DOCK3 [miRTarBase, ncRDeathDB; PMID 24789910]
hsa-miR-486-3p targets the mRNA of DOCK3 [ncRDeathDB; PMID 24789910]
Binding partners, no direction known: ABL1 [DOMINO, SPIKE; PMID 17474147]; CRK [DOMINO, HINT, HPRD, SPIKE; PMID 17474147, 10854253, 16713569]; ELMO1 [HINT, Lit-BM-17; PMID 21930703, 32203420, 33961781, 26186194]; FYN [DOMINO, SPIKE; PMID 17474147]; GRB2 [DOMINO, SPIKE; PMID 17474147]; NCK1 [DOMINO, SPIKE; PMID 17474147]; PIK3R1 [DOMINO, SPIKE; PMID 17474147]; SRC [DOMINO, SPIKE; PMID 17474147]

Intercellular roles and location: intracellular
NetPath pathways: Brain-derived neurotrophic factor (BDNF)